Text mining of the figure suggests these Homo sapiens genes: SUCNR1, IL1B, ATF3

Caption: Itaconate-induced cell protective anti-stress responses. Inflammatory stimulus such as LPS upregulates the expression of CAD (also known as IRG1), an enzyme converts cis-aconitate to itaconate in the mitochondria []. LPS-induced cellular activation leads to glycolytic flux and the transition towards an anaplerotic TCA cycle with high production levels of itaconate []. High itaconate levels suppress SDH, blocking succinate-mediated inflammatory processes and inducing the anti-inflammatory proteins NRF2 and cyclic ATF3 []. Succinate may enhance proinflammatory cytokine IL-1β pathway through SUCNR1 []. Those blue labels indicate the anti-inflammatory and anti-oxidative-stress responses; those red labels indicate proinflammatory responses. LPS: Lipopolysaccharide, CAD: Cis-aconitate decarboxylase, IRG1: Immune-responsive gene 1, SDH: Succinate dehydrogenase, NRF2: Nuclear factor erythroid 2-related factor 2, ARF3: AMP-dependent transcription factor 3, SUCNR1: Succinate receptor 1, IDH: Isocitrate dehydrogenase
Paper: Emerging role of the itaconate-mediated rescue of cellular metabolic stress. Der-Shan Sun, et al. Tzu Chi Med J. 2022 Apr-Jun;34(2):134-138. PMC9020237, F1
Pathway figure: Emerging role of the itaconate-mediated rescue of cellular metabolic stress
